GDP-D-mannose + G10843 <=> GDP + G11055
KEGG reaction R09303

## Equation
GDP-D-mannose + G10843 <=> GDP + G11055

## Pathways
Other types of O-glycan biosynthesis (map00514)

## Enzymes
(EC 2.4.1.-)

## Orthologs
alpha 1,3-mannosyltransferase (MNN1, K05538): budding yeast MNN1, MNT4
alpha 1,3-mannosyltransferase (MNT2, K10968): budding yeast MNT2
alpha 1,3-mannosyltransferase (MNT3, K10969): budding yeast MNT3
